Malondialdehyde
Ctenopharyngodon idella, Comparative Toxicogenomics Database, MeSH D008315

Effects on cell and tissue processes:
- albicanol inhibits the reaction [[profenofos results in increased detection of oxidative stress] which results in increased abundance of Malondialdehyde], in Hepatocytes, Cell Line (PMID 35143987)
- [profenofos results in increased detection of oxidative stress] which results in increased abundance of Malondialdehyde, in Hepatocytes, Cell Line (PMID 35143987)
- [Folic Acid affects lipid catabolic process] which affects the abundance of Malondialdehyde, in Gills (PMID 26381932)
- [Folic Acid affects lipid catabolic process] which affects the abundance of Malondialdehyde, in Intestines (PMID 26968494)
- Resveratrol inhibits the reaction [[tetrachloroisophthalonitrile affects lipid catabolic process] which results in increased abundance of Malondialdehyde], in Kidney, Cell Line (PMID 33186708)
- [tetrachloroisophthalonitrile affects lipid catabolic process] which results in increased abundance of Malondialdehyde, in Kidney, Cell Line (PMID 33186708)
- [Diethylhexyl Phthalate results in increased lipid oxidation] which results in increased abundance of Malondialdehyde, in Hepatocytes, Cell Line (PMID 36368504)
- evodiamine inhibits the reaction [[Diethylhexyl Phthalate results in increased lipid oxidation] which results in increased abundance of Malondialdehyde], in Hepatocytes, Cell Line (PMID 36368504)
